beta-D-lyxopyranose (cpd23132) in ModelSEED biochemistry

formula C5H10O5, charge 0, mass 150.0; SMILES O[C@@H]1[C@H](O)[C@H](O)OC[C@H]1O; InChIKey SRBFZHDQGSBBOR-MGCNEYSASA-N

Synonyms: beta-D-lyxose

MetaCyc CPD-11896

Formed in:
- H2O [inside] + ATP [inside] + beta-D-lyxopyranose [outside] => ADP [inside] + Phosphate [inside] + H+ [inside] + beta-D-lyxopyranose [inside] (rxn18382, EC 3.6.3.17)